Bifunctional glutathionylspermidine synthetase/amidase (gsp, b2988, UniProt P0AES0); also called Glutathionylspermidine synthase, GSP synthetase, Glutathione:spermidine ligase [ADP-forming], Glutathionylspermidine amidase, Glutathionylspermidine amidohydrolase [spermidine-forming], GSP amidase

Organism: Escherichia coli K-12 MG1655
EC: 3.5.1.78, 6.3.1.8
General function: Amino acid transport and metabolism
Specific function: Catalyzes the formation of an amide bond between glutathione and spermidine coupled with hydrolysis of ATP; also catalyzes the hydrolysis of glutathionylspermidine to glutathione and spermidine

Metabolites:
Adenosine triphosphate; ADP; Glutathione; Glutathionylspermidine; Hydrogen ion; Inorganic phosphate; Phosphate; Spermidine; Water

References:
PMID 9278503, PMID 7775463, PMID 16738553